Serine Metabolism (SMP0002443, PW002553)

Organism: Arabidopsis thaliana
Category: Metabolite Pathway / Metabolic

Summary
The biosynthesis of serine begins in the chloroplast with 3-phospho-D-glycerate being metabolize into 3-phosphohydroxypyruvate through a 3-phosphoglycerate dehydrogenase. The resulting compound 3-phosphohydroxypyruvate is transaminated into 3-phospho-L-serine through a phosphoserine transaminase. This is followed by 3-phospho-L-serine being dephosphorylated through a phosphoserine phosphatase resulting in the release of a phosphate and Serine. Serine can also be incorporated into the mitochondrion and then serine can then be used to synthesize glycine through a mitochondrial serine hydroxymethyltransferase. Glycine is then used to synthesize formic acid by first being metabolized into 5,10 methylene THF, which is transformed into a 5,10 methenyltetrahydrofolate , followed by an N10 formyl tetrahydrofolate and lastly formic acid, all through a mitochondrial C1-tetrahydrofolate synthase. It can also be used in tryptophan biosynthesis, glycine biosynthesis and cysteine biosynthesis

Proteins
Serine hydroxymethyltransferase 7 (SHM7, Q84WV0); Phosphoserine aminotransferase 1, chloroplastic (PSAT, Q96255); Serine hydroxymethyltransferase 6 (SHM6, Q9LM59); D-3-phosphoglycerate dehydrogenase 2, chloroplastic (PGDH, O04130); Phosphoserine phosphatase, chloroplastic (PSP, O82796); Bifunctional protein FolD 1, mitochondrial (AT2G38660, A2RVV7); Serine racemase (SR, Q2PGG3); Aminomethyltransferase, mitochondrial (AT1G11860, O65396); Reactive Intermediate Deaminase A, chloroplastic (AT3G20390, Q94JQ4)

Metabolites
10-Formyltetrahydrofolate; 2-aminoprop-2-enoate; 2-iminopropanoate; 3-Phosphoglyceric acid; 5,10-Methenyltetrahydrofolic acid; 5,10-Methylene-THF; Adenosine diphosphate; Adenosine triphosphate; Ammonium; D-Serine; DL-O-Phosphoserine; Formic acid; Glycine; Hydrogen Ion; L-Glutamic acid; L-Serine; NAD; NADH; NADP; NADPH; Oxoglutaric acid; Phosphate; Phosphohydroxypyruvic acid; Pyruvic acid; Tetrahydrofolic acid; Water

Reactions
1. 3-Phosphoglyceric acid + NAD => Hydrogen Ion + NADH + Phosphohydroxypyruvic acid; catalysed by D-3-phosphoglycerate dehydrogenase 2, chloroplastic (PGDH); EC 1.1.1.95; in Chloroplast
2. L-Glutamic acid + Phosphohydroxypyruvic acid => Oxoglutaric acid + DL-O-Phosphoserine; catalysed by Phosphoserine aminotransferase 1, chloroplastic (PSAT); EC 2.6.1.52
3. Water + DL-O-Phosphoserine => Phosphate + L-Serine; catalysed by Phosphoserine phosphatase, chloroplastic (PSP); EC 3.1.3.3; in Chloroplast
4. Transport: L-Serine [Chloroplast] => L-Serine [Cytosol]
5. Transport: L-Serine [Cytosol] => L-Serine [Mitochondrion]
6. L-Serine => D-Serine; catalysed by Serine racemase (SR); EC 4.3.1.17,4.3.1.18, 5.1.1.18; in Cytosol
7. D-Serine => Hydrogen Ion + 2-aminoprop-2-enoate + Water; catalysed by Serine racemase (SR); in Cytosol
8. 2-aminoprop-2-enoate => 2-iminopropanoate; spontaneous; in Cytosol
9. 2-iminopropanoate + Hydrogen Ion + Water => Pyruvic acid + Ammonium; spontaneous; in Cytosol
10. Hydrogen Ion + Water + 2-iminopropanoate => Ammonium + Pyruvic acid; catalysed by Reactive Intermediate Deaminase A, chloroplastic (AT3G20390); EC 3.5.99.10; in Chloroplast
11. Tetrahydrofolic acid + L-Serine => Water + 5,10-Methylene-THF + Glycine; catalysed by Serine hydroxymethyltransferase 6 (SHM6); EC 2.1.2.1
12. 5,10-Methylene-THF + NADP => 5,10-Methenyltetrahydrofolic acid + NADPH; catalysed by Bifunctional protein FolD 1, mitochondrial (AT2G38660); EC 1.5.1.5,3.5.4.9, 6.3.4.3
13. 5,10-Methenyltetrahydrofolic acid + Water => Hydrogen Ion + 10-Formyltetrahydrofolate; catalysed by Bifunctional protein FolD 1, mitochondrial (AT2G38660)
14. Adenosine diphosphate + 10-Formyltetrahydrofolate + Phosphate => Tetrahydrofolic acid + Formic acid + Adenosine triphosphate; catalysed by Bifunctional protein FolD 1, mitochondrial (AT2G38660)
15. Tetrahydrofolic acid + L-Serine => Water + 5,10-Methylene-THF + Glycine; catalysed by Serine hydroxymethyltransferase 7 (SHM7); EC 2.1.2.1
16. Tetrahydrofolic acid + Glycine => 5,10-Methylene-THF + Ammonium; catalysed by Aminomethyltransferase, mitochondrial (AT1G11860); EC 2.1.2.10

References
PMID 11354602, PMID 9881164, PMID 10196182, PMID 9867856, PMID 10617198, PMID 27862469, PMID 11130712, PMID 14593172